Kinetic measurements of one enzymatic reaction
Homo sapiens: phosphoinositide 5-phosphatase (EC 3.1.3.36), INPPL1 (O15357). Source: Comparative mechanistic and substrate specificity study of inositol polyphosphate 5-phosphatase Schizosaccharomyces pombe Synaptojanin and SHIP2 (PMID 15316017).
  forward direction; cofactor Mg2+
  values for wildtype SHIP2, pH 7.4, 30.0 °C: kcat/Km(1D-myo-Inositol 1,4,5,6-tetrakisphosphate) 5380 M^-1 s^-1

Reaction: H2O + 1D-myo-Inositol 1,4,5,6-tetrakisphosphate <-> Phosphate + Inositol 1,4,6-trisphosphate (SABIO-RK)